Bacterial secretion system
KEGG reference pathway map03070
Class: Environmental Information Processing > Membrane transport

Gram-negative bacteria secrete a wide range of proteins whose functions include biogenesis of organelles, such as pilli and flagella, nutrient acquisition, virulence, and efflux of drugs and other toxins. Six distinct secretion systems have been shown to mediate protein export through the inner and outer membranes of Gram-negative bacteria. These pathways are highly conserved throughout the Gram-negative bacterial species. In Gram-positive bacteria, secreted proteins are commonly translocated across the single membrane by the Sec pathway or the two-arginine (Tat) pathway.

Orthologs on the map
* general secretion pathway protein C (gspC, K02452): E. coli yghF, gspC
* general secretion pathway protein D (gspD, K02453): E. coli gspD
* general secretion pathway protein E (gspE, K02454) [EC 7.4.2.8]: E. coli gspE
* general secretion pathway protein F (gspF, K02455): E. coli gspF
* general secretion pathway protein G (gspG, K02456): E. coli gspG
* general secretion pathway protein H (gspH, K02457): E. coli gspH
* general secretion pathway protein I (gspI, K02458): E. coli gspI
* general secretion pathway protein J (gspJ, K02459): E. coli gspJ
* general secretion pathway protein K (gspK, K02460): E. coli gspK
* general secretion pathway protein L (gspL, K02461): E. coli yghE, gspL
* general secretion pathway protein M (gspM, K02462): E. coli yghD, gspM
* general secretion pathway protein O (gspO, K02464) [EC 3.4.23.43, 2.1.1.-]: E. coli gspO
* general secretion pathway protein S (gspS, K02465)
* preprotein translocase subunit SecA (secA, K03070) [EC 7.4.2.8]: E. coli secA
* preprotein translocase subunit SecB (secB, K03071): E. coli secB
* preprotein translocase subunit SecD (secD, K03072): E. coli secD
* preprotein translocase subunit SecE (secE, K03073): E. coli secE
* preprotein translocase subunit SecF (secF, K03074): E. coli secF
* preprotein translocase subunit SecG (secG, K03075): E. coli secG
* preprotein translocase subunit SecY (secY, K03076): E. coli secY
* signal recognition particle subunit SRP54 (SRP54, ffh, K03106) [EC 3.6.5.4]: human SRP54; budding yeast SRP54; E. coli ffh
* fused signal recognition particle receptor (ftsY, K03110): E. coli ftsY
* sec-independent protein translocase protein TatA (tatA, K03116): E. coli tatA
* sec-independent protein translocase protein TatB (tatB, K03117): E. coli tatB
* sec-independent protein translocase protein TatC (tatC, K03118): E. coli tatC
* type IV secretion system protein VirB1 (virB1, K03194)
* type IV secretion system protein VirB10 (virB10, lvhB10, K03195)
* type IV secretion system protein VirB11 (virB11, lvhB11, K03196) [EC 7.4.2.8]
* type IV secretion system protein VirB2 (virB2, lvhB2, K03197)
* type IV secretion system protein VirB3 (virB3, lvhB3, K03198)
* type IV secretion system protein VirB4 (virB4, lvhB4, K03199) [EC 7.4.2.8]
* type IV secretion system protein VirB5 (virB5, lvhB5, K03200)
* type IV secretion system protein VirB6 (virB6, lvhB6, K03201)
* type IV secretion system protein VirB7 (virB7, lvhB7, K03202)
* type IV secretion system protein VirB8 (virB8, lvhB8, K03203)
* type IV secretion system protein VirB9 (virB9, lvhB9, K03204)
* type IV secretion system protein VirD4 (virD4, lvhD4, K03205) [EC 7.4.2.8]
* preprotein translocase subunit YajC (yajC, K03210): E. coli yajC
* YidC/Oxa1 family membrane protein insertase (yidC, spoIIIJ, K03217): human OXA1L; budding yeast OXA1; E. coli yidC
* type III secretion protein C (yscC, sctC, K03219)
* type III secretion protein F (yscF, sctF, K03221)
* type III secretion protein J (yscJ, sctJ, K03222)
* type III secretion protein L (yscL, sctL, K03223)
* ATP synthase in type III secretion protein N (yscN, sctN, K03224) [EC 7.4.2.8]
* type III secretion protein Q (yscQ, sctQ, K03225)
* type III secretion protein R (yscR, sctR, K03226)
* type III secretion protein S (yscS, sctS, K03227)
* type III secretion protein T (yscT, sctT, K03228)
* type III secretion protein U (yscU, sctU, K03229)
* type III secretion protein V (yscV, sctV, K03230)
* sec-independent protein translocase protein TatE (tatE, K03425): E. coli tatE
* type III secretion protein O (yscO, sctO, K04056)
* type III secretion protein P (yscP, sctP, K04057)
* type III secretion protein W (yscW, sctW, K04058)
* type III secretion protein X (yscX, sctX, K04059)
* membrane fusion protein, hemolysin D (hlyD, cyaD, K11003)
* ATP-binding cassette, subfamily B, bacterial HlyB/CyaB (hlyB, cyaB, K11004)
* hemolysin (shlA, hhdA, K11016)
* hemolysin activation/secretion protein (shlB, hhdB, K11017)
* vacuolating cytotoxin (vacA, K11028)
* type VI secretion system protein ImpL (impL, vasK, K11891)
* type VI secretion system protein ImpK (impK, ompA, K11892)
* type VI secretion system secreted protein Hcp (hcp, K11903)
* type VI secretion system secreted protein VgrG (vgrG, K11904)
* type VI secretion system protein VasD (vasD, lip, K11906)
* type VI secretion system protein VasG (vasG, clpV, K11907)
* serine/threonine-protein kinase PpkA (ppkA, K11912) [EC 2.7.11.1]
* type VI secretion system protein (fha1, K11913)
* serine/threonine protein phosphatase Stp1 (stp1, pppA, K11915) [EC 3.1.3.16]
* SecD/SecF fusion protein (secDF, K12257)
* outer membrane protein (tolC, bepC, K12340): E. coli tolC
* adhesin YadA (yadA, K12341)
* adhesin YadB/C (yadB_C, K12342)
* secretion monitor (secM, K13301): E. coli secM

Compounds
* ATP (C00002)

Cross-references
* GO: 0030253 0015628 0030254 0030255 0046819 0033103 0044098 0043952 0043953

References
* Kim JF. Revisiting the chlamydial type III protein secretion system: clues to the origin of type III protein secretion. Trends Genet 17:65-9 (2001) doi:10.1016/S0168-9525(00)02175-2
* Plano GV et al. Type III export: new uses for an old pathway. Mol Microbiol 40:284-93 (2001) doi:10.1046/j.1365-2958.2001.02354.x
* Gauthier A and Finlay BB. Bacterial pathogenesis: the answer to virulence is in the pore. Curr Biol 11:R264-7 (2001) doi:10.1016/S0960-9822(01)00134-8
* Burns DL. Biochemistry of type IV secretion. Curr Opin Microbiol 2:25-9 (1999) doi:10.1016/S1369-5274(99)80004-6
* Christie PJ and Vogel JP. Bacterial type IV secretion: conjugation systems adapted to deliver effector molecules to host cells. Trends Microbiol 8:354-60 (2000) doi:10.1016/S0966-842X(00)01792-3
* Christie PJ. Type IV secretion: intercellular transfer of macromolecules by systems ancestrally related to conjugation machines. Mol Microbiol 40:294-305 (2001) doi:10.1046/j.1365-2958.2001.02302.x
* Nunn D. Bacterial type II protein export and pilus biogenesis: more than just homologies? Trends Cell Biol 9:402-8 (1999) doi:10.1016/S0962-8924(99)01634-7
* Sandkvist M. Biology of type II secretion. Mol Microbiol 40:271-83 (2001) doi:10.1046/j.1365-2958.2001.02403.x
* Sandkvist M. Type II secretion and pathogenesis. Infect Immun 69:3523-35 (2001) doi:10.1128/IAI.69.6.3523-3535.2001
* Delepelaire P. Type I secretion in gram-negative bacteria. Biochim Biophys Acta 1694:149-61 (2004) doi:10.1016/j.bbamcr.2004.05.001
* Hazes B and Frost L. Towards a systems biology approach to study type II/IV secretion systems. Biochim Biophys Acta 1778:1839-50 (2008) doi:10.1016/j.bbamem.2008.03.011
* Johnson TL et al. Type II secretion: from structure to function. FEMS Microbiol Lett 255:175-86 (2006) doi:10.1111/j.1574-6968.2006.00102.x
* Filloux A. The underlying mechanisms of type II protein secretion. Biochim Biophys Acta 1694:163-79 (2004) doi:10.1016/j.bbamcr.2004.05.003
* Spreter T et al. A conserved structural motif mediates formation of the periplasmic rings in the type III secretion system. Nat Struct Mol Biol 16:468-76 (2009) doi:10.1038/nsmb.1603
* Ghosh P. Process of protein transport by the type III secretion system. Microbiol Mol Biol Rev 68:771-95 (2004) doi:10.1128/MMBR.68.4.771-795.2004
* Cornelis GR. The Yersinia Ysc-Yop 'type III' weaponry. Nat Rev Mol Cell Biol 3:742-52 (2002) doi:10.1038/nrm932
* Baron C. VirB8: a conserved type IV secretion system assembly factor and drug target. Biochem Cell Biol 84:890-9 (2006) doi:10.1139/o06-148
* Kwok T et al. Helicobacter exploits integrin for type IV secretion and kinase activation. Nature 449:862-6 (2007) doi:10.1038/nature06187
* Christie PJ and Cascales E. Structural and dynamic properties of bacterial type IV secretion systems (review). Mol Membr Biol 22:51-61 (2005) doi:10.1080/09687860500063316
* Christie PJ. Type IV secretion: the Agrobacterium VirB/D4 and related conjugation systems. Biochim Biophys Acta 1694:219-34 (2004) doi:10.1016/j.bbamcr.2004.02.013
* Henderson IR et al. Type V protein secretion pathway: the autotransporter story. Microbiol Mol Biol Rev 68:692-744 (2004) doi:10.1128/MMBR.68.4.692-744.2004
* Henderson IR et al. The great escape: structure and function of the autotransporter proteins. Trends Microbiol 6:370-8 (1998) PMID:9778731
* Filloux A et al. The bacterial type VI secretion machine: yet another player for protein transport across membranes. Microbiology 154:1570-83 (2008) doi:10.1099/mic.0.2008/016840-0
* Leiman PG et al. Type VI secretion apparatus and phage tail-associated protein complexes share a common evolutionary origin. Proc Natl Acad Sci U S A 106:4154-9 (2009) doi:10.1073/pnas.0813360106
* Kulasekara HD and Miller SI. Threonine phosphorylation times bacterial secretion. Nat Cell Biol 9:734-6 (2007) doi:10.1038/ncb0707-734
* Driessen AJ and Nouwen N. Protein translocation across the bacterial cytoplasmic membrane. Annu Rev Biochem 77:643-67 (2008) doi:10.1146/annurev.biochem.77.061606.160747
* Pool MR. Getting to the membrane: how is co-translational protein targeting to the endoplasmic reticulum regulated? Biochem Soc Trans 31:1232-7 (2003) doi:10.1042/bst0311232
* Desvaux M et al. Secretion and subcellular localizations of bacterial proteins: a semantic awareness issue. Trends Microbiol 17:139-45 (2009) doi:10.1016/j.tim.2009.01.004
* Nakatogawa H et al. Control of SecA and SecM translation by protein secretion. Curr Opin Microbiol 7:145-50 (2004) doi:10.1016/j.mib.2004.01.001
* PubMed ids linked to this entry: 10047550, 10481178, 10920394, 11173102, 11309111, 11309112, 11309113, 11349009, 11413015, 12360191, 14641032, 15063851, 15546664, 15546665, 15546668, 15590781, 15590783, 16092524, 16448494, 17215876, 17603507, 17943123, 18078384, 18406342, 18524912, 19251641, 19299134, 19396170, 9778731
